Automatic matches of the figure's words to Homo sapiens gene names (unchecked): CACNA1C, ITPR1, PPP1R12A, PDE2A, PLCB4, MEF2D

Caption: Shown are representative genome browser images depicting alternative splicing of (A) Cacna1c exon 21 and 22, (B) Itpr1 exon 15, (C) ppp1r12a exon 13, (D) Pde2a exon 2, (E) Plcb4 exon 13, and (F) Mef2d exon 9 in DM murine hearts. These genes were identified to be alternatively spliced based on MISO analysis of the RNA-Seq dataset in DM mouse left ventricles (vs. controls, n ≥ 3 mice per group). The RNA-Seq dataset is available at [].
Paper: Genes of the cGMP-PKG-Ca2+ signaling pathway are alternatively spliced in cardiomyopathy: Role of RBFOX2. Xianxiu Wan, et al. Biochim Biophys Acta Mol Basis Dis. ;1866(3):165620-165620. PMC6954967, F3
Pathway figure: Genes of the cGMP-PKG-Ca2+ signaling pathway are alternatively spliced in cardiomyopathy: Role of RBFOX2
